MNXR151909: plasmanylcholine 2-acylhydrolase

Reaction: 1-Radyl-2-acyl-sn-glycero-3-phosphocholine (MNXM1105954) + H2O (WATER) = a 1-O-alkyl-sn-glycero-3-phosphocholine (MNXM727572) + Carboxylate (MNXM739615)
Not balanced or not checked.
Compounds:
- 1-Radyl-2-acyl-sn-glycero-3-phosphocholine (MNXM1105954; keggC:C05212), C9H19NO7P*2, charge 1, SMILES [*]OC[C@H](COP(=O)(O)OCC[N+](C)(C)C)OC([*])=O
- H2O (WATER; mnx:WATER), H2O, charge 0, SMILES [H]O[H]
- a 1-O-alkyl-sn-glycero-3-phosphocholine (MNXM727572; chebi:30909), C8H19NO6P*, charge 0, SMILES [*]OC[C@@H](O)COP(=O)([O-])OCC[N+](C)(C)C
- Carboxylate (MNXM739615; keggC:C00060), CO2*, charge -1, SMILES [*]C(=O)[O-]
EC numbers: 3.1.1.4 (phospholipase A2)

The same reaction in each source database:
- KEGG R07387 (plasmanylcholine 2-acylhydrolase): 1-Radyl-2-acyl-sn-glycero-3-phosphocholine + H2O <=> 1-Organyl-2-lyso-sn-glycero-3-phosphocholine + Carboxylate
